Organisms with evidence: Cestrum elegans, Secale cereale
Source: PlantCyc 17.0

Reaction steps:
1. sinapate + coenzyme A + ATP => sinapoyl-CoA + AMP + pyrophosphate (EC 6.2.1.12)
   no enzyme is linked to this step in the database
2. H+ + sinapoyl-CoA + D-glucaro-1,5-lactone => O-sinapoylglucarolactone + coenzyme A (EC 2.3.1.132)
   enzyme: sinapoyl-CoA: glucarolactone sinapoyltransferase [Secale cereale], gene not recorded; activated by L-dithiothreitol. Note: The enzymatic activity of a sinapoyl-CoA: glucarolactone sinapoyltransferase was identified, partially purified from caryopses of Secale cereale and biochemically characterized. The enzyme was shown to accept sinapoyl-CoA as acyl donor and transferred the sinapate moiety to glucarolactone forming O-sinapoylglucarolactone in the process. Besides sinapoyl-CoA other thio-esters such as 4-coumaryl-CoA and feruloyl-CoA were also suitable acetyl-donors but the enzyme demonstrated a strict specificity towards its acceptor molecule glucarolactone. The measured activities of the sinapoyl-CoA: glucarolactone sinapoyltransferase during cotyledon development were in sync with the accumulation pattern of its product, i.e. O-sinapoylglucarate.
3. D-glucarate + sinapoyl-CoA => 2-O-sinapoyl-D-glucarate + coenzyme A (EC 2.3.1.131)
   enzyme: sinapoyl-CoA: glucarate sinapoyltransferase [Secale cereale], gene not recorded; activated by EDTA. Note: The enzymatic activity of a sinapoyl-CoA: glucarate sinapoyltransferase was identified, partially purified from caryopses of Secale cereale and biochemically characterized. The enzyme was shown to accept sinapoyl-CoA as acyl donor and transferred the sinapate moiety to D-glucarate forming O-sinapoylglucarate in the process. Besides sinapoyl-CoA other thio-esters such as 4-coumaryl-CoA and feruloyl-CoA were also suitable acetyl-donors but the enzyme demonstrated a strict specificity towards its acceptor molecule D-glucarate. The measured activities of the sinapoyl-CoA: glucarate sinapoyltransferase during cotyledone development were in sync with the accumulation pattern of its product, i.e. O-sinapoylglucarate.
   follows step 1
4. 1-O-sinapoyl-β-D-glucose + D-glucarate => 2-O-sinapoyl-D-glucarate + D-glucopyranose (EC 2.3.1)
   enzyme: glucarate sinapoyltransferase (acyl-glucose dependent) [Cestrum elegans], gene not recorded (protein glucarate acyltransferase (acyl-glucose dependent)). Note: The enzymatic activity of an acyl-glucose dependent glucarate sinapoyltransferase was identified, partially purified from young leaves of Cestrum elegans and characterized in terms of substrate specificity. The enzyme was shown to accept 1-O-sinapoyl-β-D-glucose as acyl donor and transferred the sinapate moiety to D-glucarate forming O-sinapoylglucarate in the process.

Pathway name: hydroxycinnamate sugar acid ester biosynthesis

Identifier: PWY-7461
Pathway class: Cinnamate Biosynthesis
Linked pathways: 1-O-sinapoyl-β-D-glucose -> sinapate ester biosynthesis
Expected taxonomic range: Magnoliopsida

Summary:
Hydroxycinnamate (HCA) esters are frequently found in a broad array across the plant kingdom and can form, for instance up to 20 different HCA conjugates in Secale cereale. The formation of HCA esters may proceed via three different routes, one of them includes the utilization of HCA-CoA thioesters and the other one exploits HCA-glucosides such as 4-coumaryl-CoA, feruloyl-CoA and sinapoyl-CoA (this pathway), whereas the third route proceeds via HCA-quinate such as trans-5-O-caffeoyl-D-quinate (see caffeoylglucarate biosynthesis). The pathway depicted above points out that both biosynthetic routes may occur within one plant, i.e. Cestrum elegans forming the exact same product (O-sinapoylglucarate). It might be reasonable to assume that the formed HCA conjugates accumulate outside the protoplast in the cell walls as HCA conjugates have not been found within mesophyll protoplasts and are known to form aggregates with cell wall bound carbohydrates. The pathway describes the formation of HCA conjugates, i.e. (O-sinapoylglucarate and (O-sinapoylglucarolactone using various activated sugar acids such as sinapoyl-CoA and 1-O-sinapoyl-β-D-glucose as acyl donors. It should be noted that the enzymes of the pathway accept 4-coumaryl-CoA and feruloyl-CoA with a comparable turnover rate but are more specific towards their acyl-acceptors such as D-glucarate and glucarolactone which results in the observed variety of HCA conjugates in the respective plants.
